PRDM9 (PR domain containing 9)
Signalling relations curated in SPIKE. Organism: Homo sapiens.

- Downstream: PRDM9 activates (+) the regulation of H3K4-met by H3K4-unmet by methylation, acting on H3K4-unmet [Wu 2010, PMID 20084102]